MNXR103295: PSSA2 hs 16 0 18 2

Reaction: Phosphatidylethanolamine (homo sapiens, C16:0, C18:2) (MNXM147590) + L-serine (MNXM737787) = Ps hs 16 0 18 2 (MNXM148481) + ethanolamine (MNXM218)
Not balanced or not checked.
Compounds:
- Phosphatidylethanolamine (homo sapiens, C16:0, C18:2) (MNXM147590; biggM:pe_hs_16_0_18_2)
- L-serine (MNXM737787; chebi:33384), C3H7NO3, charge 0, SMILES [NH3+][C@@H](CO)C(=O)[O-]
- Ps hs 16 0 18 2 (MNXM148481; biggM:ps_hs_16_0_18_2)
- ethanolamine (MNXM218; chebi:57603), C2H8NO, charge 1, SMILES [NH3+]CCO

The same reaction in each source database:
- BiGG PSSA2_hs_16_0_18_2 (PSSA2 hs 16 0 18 2): Ethanolamine + Ps hs 16 0 18 2[c] = L-Serine + Phosphatidylethanolamine (homo sapiens, C16:0, C18:2)
